PLPP3 (Homo sapiens): relations recorded in Comparative Toxicogenomics Database
Gene-to-gene relations here were derived automatically, often by joining two papers through a shared chemical. They need not mean that one gene acts on the other.

PLPP3 has its expression controlled by ESR1 [PMID 14699072]; INS [PMID 28628672]; TGFB1 [PMID 30165855].
PLPP3 is affected by (-)-demecolcine [PMID 23649840]; (-)-epigallocatechin 3-gallate [PMID 22079256]; 17beta-estradiol [PMID 16474171, 19619570, 23019147, 30165855]; 17beta-hydroxy-5alpha-androstan-3-one [PMID 29581250]; 2,2',4,4'-Tetrabromodiphenyl ether [PMID 23146750]; 2,3,7,8-tetrachlorodibenzodioxine [PMID 11007951, 19619570, 20106945, 33387578]; 3,3',4,4',5-pentachlorobiphenyl [PMID 23196670, 29947894]; 3-isobutyl-1-methyl-7H-xanthine [PMID 28628672]; 4-\{[(5,5,8,8-tetramethyl-5,6,7,8-tetrahydronaphthalen-2-yl)carbonyl]amino\}benzoic acid [PMID 16982809]; 6alpha-methylprednisolone [PMID 19192274]; Arsenic [PMID 25304211]; Arsenic Trioxide [PMID 19128835]; Bisphenol B [PMID 34186270]; FR900359 [PMID 37730182]; N(alpha)-methyl-L-tryptophan [PMID 31054353]; Rosiglitazone [PMID 16982809]; Securinine [PMID 32662633]; Selenium [PMID 19244175]; Vincristine [PMID 23649840]; Vitamin E [PMID 19244175]; Zinc deficiency [PMID 18593933]; aflatoxin B1 [PMID 27153756]; all-trans-retinoic acid [PMID 20530235, 23724009]; azathioprine [PMID 19192274]; benzene [PMID 19162166].
PLPP3 is affected by benzo[a]pyrene [PMID 20064835, 20106945, 21632981, 22316170, 26238291, 27901495]; benzo[a]pyrene diol epoxide I [PMID 19150397, 20018196]; bisphenol A [PMID 16474171, 25181051, 28628672, 29275510, 30816183, 31601247 and 2 more]; bisphenol F [PMID 34186270]; cadmium atom [PMID 35301059]; cisplatin [PMID 27392435]; copper(II) sulfate [PMID 19549813]; crocidolite asbestos [PMID 18687144, 24160326, 25757056]; cyclosporin A [PMID 20106945, 25562108, 27989131]; dexamethasone [PMID 28628672]; diallyl disulfide [PMID 36758788]; doxorubicin [PMID 29803840]; entinostat [PMID 27188386]; formaldehyde [PMID 23649840]; fulvestrant [PMID 31601247]; genistein [PMID 16474171, 23019147]; hydrogen chloride [PMID 15046208]; hydrogen peroxide [PMID 20044591]; indometacin [PMID 28628672]; isoflavones [PMID 16365062]; isotretinoin [PMID 20436886]; methotrexate [PMID 17400583, 19192274]; methylmercury chloride [PMID 28001369]; nickel dichloride [PMID 17312168]; paracetamol [PMID 18544908, 21420995, 29067470].
PLPP3 is affected by perfluorooctanoic acid [PMID 19162173, 37738295]; piroxicam [PMID 19192274]; polychlorobiphenyl [PMID 16474171]; potassium chromate [PMID 22079256]; prednisolone [PMID 19192274]; progesterone [PMID 20864642]; raloxifene hydrochloride [PMID 14699072]; silicon dioxide [PMID 25351596, 29203145]; sodium arsenite [PMID 28595984, 34032870]; sodium aurothiomalate [PMID 19192274]; sodium dodecyl sulfate [PMID 31734321]; testosterone enanthate [PMID 17440010]; triclosan [PMID 30510588]; tunicamycin [PMID 22378314]; valproic acid [PMID 24935251, 25979313, 28001369, 29154799]; zoledronic acid [PMID 24714768].